Organism: Bos taurus
Type: enzyme
EC: 3.2.1.17
General function: Involved in lysozyme activity
Specific function: Lysozymes have primarily a bacteriolytic function; those in tissues and body fluids are associated with the monocyte-macrophage system and enhance the activity of immunoagents.

## Associated metabolites
N-Acetyl-D-glucosamine; Chitin

Protein: Lysozyme C (gene LYZ1, UniProt P04421, BMDBP00709, locus 5q23)